Fanconi anemia core complex
Type: complex
Organism: Homo sapiens
Identifier: SIGNOR-C300
Members: FANCG, FANCA, FANCC, FAAP100, FANCM, FANCB, FAAP24, FANCE, FANCF, FANCL

Targets:
- Fanconi anemia core complex (complex) up-regulates the activity of FANCD2 by ubiquitination. PMID 18985065, PMID 17396147
- Fanconi anemia core complex (complex) up-regulates the activity of FANCI by ubiquitination. PMID 18985065